Organism: Bifidobacteriaceae
Source: RegPrecise 3
Regulator type: Transcription factor
Genomes: Bifidobacterium longum NCC2705 (2 genes); Bifidobacterium adolescentis ATCC 15703 (2 genes); Bifidobacterium longum subsp. infantis ATCC 15697 (2 genes); Bifidobacterium bifidum NCIMB 41171 (2 genes); Bifidobacterium dentium Bd1 (2 genes); Bifidobacterium breve DSM 20213 (2 genes)
Most common sites: ATACCCCTAGAGGGTAT, ATACCCTCTAGGGGTAT, ATACCCCTATAGGGTAT, ATACCCTATAGGGGTAT, ATACCCCATAGGGGTAT, ATACCCCTATGGGGTAT

Regulated gene orthologs, most conserved first:
- csoR (Copper resistance transcriptional regulator CsoR, CsoR family): 6 of 6 genomes (BL0408, BAD_1302, Blon_0252, BbifN4_010100007162, BDP_1760, BIFBRE_02066)
- copA (Copper-translocating P-type ATPase (EC 3.6.3.4)): 6 of 6 genomes (BL0409, BAD_1301, Blon_0251, BbifN4_010100007157, BDP_1759, BIFBRE_02065)

Regulog: CsoR - Bifidobacteriaceae
Biological process: Copper homeostasis
Effector: Copper ion, (Cu+)
Regulator family: CsoR
